MNXR178105: ALTARCA-RXN.c

Reaction: ARCA-MONOMER (MNXM491568) + PHOSPHO-ARCB717 (MNXM680509) = ARCB-MONOMER (MNXM491569) + PHOSPHO-ARCA (MNXM680506)
Not balanced or not checked.
Compounds:
- ARCA-MONOMER (MNXM491568; seedM:cpd28690)
- PHOSPHO-ARCB717 (MNXM680509; seedM:cpd29486)
- ARCB-MONOMER (MNXM491569; seedM:cpd28691)
- PHOSPHO-ARCA (MNXM680506; seedM:cpd29483)

The same reaction in each source database:
- ModelSEED rxn27705 (ALTARCA-RXN.c): ARCA-MONOMER + PHOSPHO-ARCB717 = ARCB-MONOMER + PHOSPHO-ARCA
